Left side:
- (-)-tabersonine [tabersoninium(1+)]: CHEBI:57893; formula C21H25N2O2, charge 1; SMILES CC[C@]12C=CC[NH+]3CC[C@]4(C(=C(C(=O)OC)C1)Nc1ccccc14)[C@@H]32
- reduced [NADPH--hemoprotein reductase]: GENERIC:11964; reactive part FMNH2 (CHEBI:57618)
- O2 [dioxygen]: CHEBI:15379; formula O2, charge 0; SMILES O=O
Right side:
- (-)-(R)-19-hydroxytabersonine [(−)-(R)-19-hydroxytabersonine(1+)]: CHEBI:144372; formula C21H25N2O3, charge 1; SMILES COC(=O)C1=C2Nc3ccccc3[C@@]23CC[NH+]2CC=C[C@@]([C@@H](C)O)(C1)[C@H]23
- oxidized [NADPH--hemoprotein reductase]: GENERIC:11965; reactive part FMN (CHEBI:58210)
- H2O [water]: CHEBI:15377; formula H2O, charge 0; SMILES O
- H(+) [hydron]: CHEBI:15378; formula H, charge 1; SMILES [H+]
Reaction SMILES (left to right): [H][C@]12[NH+]3CC=C[C@@]1(CC)C/C(C(=O)OC)=C1/NC4=CC=CC=C4[C@@]12CC3.CC1=C(C)C=C2C(=C1)NC1=C(NC(=O)NC1=O)N2C[C@H](O)[C@H](O)[C@H](O)COP(=O)([O-])[O-].O=O>>[H][C@]12[NH+]3CC=C[C@@]1([C@@H](C)O)C/C(C(=O)OC)=C1/NC4=C(C=CC=C4)[C@@]12CC3.CC1=C(C)C=C2C(=C1)/N=C1/C(=O)[N-]C(=O)N=C1N2C[C@H](O)[C@H](O)[C@H](O)COP(=O)([O-])[O-].[H]O[H].[H+]
Status: approved, chemically balanced.

Enzymes curated in Swiss-Prot (1 proteins, 1 organisms):
- Catharanthus roseus (Madagascar periwinkle) (Vinca rosea): T19H, Tabersonine/lochnericine 19-hydroxylase (F5BHA2; physiological direction left-to-right; experimental; PMID:21454651, PMID:31009114)

Literature: PMID:21454651, PMID:31009114

These participants make up RHEA:61044: (-)-tabersonine + reduced [NADPH--hemoprotein reductase] + O2 = (-)-(R)-19-hydroxytabersonine + oxidized [NADPH--hemoprotein reductase] + H2O + H(+)
Cross-references: KEGG R05872
